Cisplatin (part 20 of 34)
Homo sapiens, Comparative Toxicogenomics Database, MeSH D002945

- RBM3 results in increased susceptibility to Cisplatin (PMID 21804916)
- [Cisplatin co-treated with jinfukang] results in increased expression of RBM38 mRNA (PMID 27392435)
- [Cisplatin co-treated with jinfukang] results in decreased expression of RBM4 mRNA (PMID 27392435)
- [Cisplatin co-treated with jinfukang] results in increased expression of RBM45 mRNA (PMID 27392435)
- [Cisplatin co-treated with jinfukang] results in decreased expression of RBM48 mRNA (PMID 27392435)
- [Cisplatin co-treated with jinfukang] results in decreased expression of RBMS2 mRNA (PMID 27392435)
- [Cisplatin co-treated with jinfukang] results in decreased expression of RBMS3 mRNA (PMID 27392435)
- [Cisplatin co-treated with jinfukang] results in increased expression of RBP1 mRNA (PMID 27392435)
- RBP1 protein affects the susceptibility to Cisplatin (PMID 34990753)
- RBP1 protein results in increased susceptibility to Cisplatin (PMID 16734730)
- [Cisplatin co-treated with jinfukang] results in increased expression of RBPMS2 mRNA (PMID 27392435)
- [Piroxicam co-treated with Cisplatin] results in increased expression of RBX1 mRNA (PMID 21858171)
- [Cisplatin co-treated with jinfukang] results in decreased expression of RCAN1 mRNA (PMID 27392435)
- [Cisplatin co-treated with jinfukang] results in increased expression of RCCD1 mRNA (PMID 27392435)
- [Cisplatin co-treated with jinfukang] results in increased expression of RDH10 mRNA (PMID 27392435)
- Cisplatin promotes the reaction [Piroxicam results in decreased expression of RDH11 mRNA] (PMID 21858171)
- [Cisplatin co-treated with jinfukang] results in increased expression of REEP2 mRNA (PMID 27392435)
- [Cisplatin co-treated with jinfukang] results in increased expression of REEP4 mRNA (PMID 27392435)
- Cisplatin inhibits the reaction [Piroxicam results in decreased expression of REEP5 mRNA] (PMID 21858171)
- [Cisplatin co-treated with jinfukang] results in increased expression of REEP6 mRNA (PMID 27392435)
- [Cisplatin co-treated with jinfukang] results in decreased expression of REL mRNA (PMID 27392435)
- astilbin inhibits the reaction [Cisplatin results in increased phosphorylation of RELA protein] (PMID 29471006)
- benzyloxycarbonylleucyl-leucyl-leucine aldehyde inhibits the reaction [[Cisplatin promotes the reaction [RELA protein binds to TP63 protein alternative form]] which results in increased degradation of TP63 protein alternative form] (PMID 21088498)
- Carbidopa inhibits the reaction [Cisplatin results in increased phosphorylation of RELA protein] (PMID 34560070)
- Cisplatin promotes the reaction [RELA protein binds to TP63 protein alternative form] (PMID 21088498)
- [Cisplatin promotes the reaction [RELA protein binds to TP63 protein alternative form]] which results in increased degradation of TP63 protein alternative form (PMID 21088498)
- Cisplatin promotes the reaction [Roflumilast results in decreased expression of RELA mRNA] (PMID 33757793)
- [Cisplatin results in decreased susceptibility to Cisplatin] which results in increased expression of RELA mRNA (PMID 30871063)
- Cisplatin results in increased expression of and results in decreased phosphorylation of RELA protein (PMID 32762018)
- Cisplatin results in increased phosphorylation of and affects the localization of RELA protein (PMID 32918990)
- kang-lai-te inhibits the reaction [Cisplatin results in increased phosphorylation of and affects the localization of RELA protein] (PMID 32918990)
- Omeprazole inhibits the reaction [Cisplatin affects the localization of RELA protein] (PMID 30452898)
- RELA protein mutant form inhibits the reaction [Cisplatin results in decreased expression of TP73 mRNA] (PMID 21737676)
- RELA results in increased susceptibility to Cisplatin (PMID 21737676)
- [sarpogrelate co-treated with Carbidopa] inhibits the reaction [Cisplatin results in increased phosphorylation of RELA protein] (PMID 34560070)
- sarpogrelate inhibits the reaction [Cisplatin results in increased phosphorylation of RELA protein] (PMID 34560070)
- [Cisplatin co-treated with jinfukang] results in decreased expression of RELB mRNA (PMID 27392435)
- [Cisplatin co-treated with jinfukang] results in decreased expression of REM2 mRNA (PMID 27392435)
- [Cisplatin co-treated with jinfukang] results in increased expression of RERG mRNA (PMID 27392435)
- [Cisplatin co-treated with jinfukang] results in increased expression of RETREG1 mRNA (PMID 27392435)
- [Cisplatin co-treated with jinfukang] results in increased expression of RETREG2 mRNA (PMID 27392435)
- [Cisplatin co-treated with jinfukang] results in increased expression of RETSAT mRNA (PMID 27392435)
- [Cisplatin co-treated with jinfukang] results in increased expression of REX1BD mRNA (PMID 27392435)
- [Piroxicam co-treated with Cisplatin] results in decreased expression of REXO4 mRNA (PMID 21858171)
- Cisplatin affects the reaction [Piroxicam results in decreased expression of RFC3 mRNA] (PMID 21858171)
- Cisplatin inhibits the reaction [Piroxicam results in decreased expression of RFC5 mRNA] (PMID 21858171)
- RFK protein results in decreased susceptibility to Cisplatin (PMID 21308351)
- [Cisplatin co-treated with jinfukang] results in decreased expression of RFLNB mRNA (PMID 27392435)
- [Cisplatin co-treated with jinfukang] results in increased expression of RFNG mRNA (PMID 27392435)
- [Cisplatin co-treated with jinfukang] results in increased expression of RFPL2 mRNA (PMID 27392435)
- [Cisplatin co-treated with jinfukang] results in decreased expression of RFPL3S mRNA (PMID 27392435)
- [Cisplatin co-treated with jinfukang] results in decreased expression of RFTN1 mRNA (PMID 27392435)
- [Cisplatin co-treated with jinfukang] results in increased expression of RFX5 mRNA (PMID 27392435)
- [Cisplatin co-treated with jinfukang] results in increased expression of RGL3 mRNA (PMID 27392435)
- [Cisplatin co-treated with jinfukang] results in increased expression of RGMA mRNA (PMID 27392435)
- [Cisplatin co-treated with jinfukang] results in increased expression of RGS10 mRNA (PMID 27392435)
- RGS10 protein results in increased susceptibility to Cisplatin (PMID 21044322)
- [Cisplatin co-treated with jinfukang] results in increased expression of RGS14 mRNA (PMID 27392435)
- [Cisplatin co-treated with jinfukang] results in increased expression of RGS16 mRNA (PMID 27392435)
- [Cisplatin co-treated with jinfukang] results in decreased expression of RGS17 mRNA (PMID 27392435)
- RGS17 protein results in increased susceptibility to Cisplatin (PMID 21044322)
- [Cisplatin co-treated with jinfukang] results in increased expression of RGS19 mRNA (PMID 27392435)
- [Cisplatin co-treated with jinfukang] results in increased expression of RGS2 mRNA (PMID 27392435)
- Cisplatin promotes the reaction [Piroxicam results in decreased expression of RGS4 mRNA] (PMID 21858171)
- [Cisplatin co-treated with jinfukang] results in decreased expression of RGS7 mRNA (PMID 27392435)
- [Cisplatin co-treated with jinfukang] results in decreased expression of RGS9 mRNA (PMID 27392435)
- [Cisplatin co-treated with jinfukang] results in increased expression of RGS9BP mRNA (PMID 27392435)
- [Cisplatin co-treated with jinfukang] results in increased expression of RHBDD1 mRNA (PMID 27392435)
- [Cisplatin co-treated with jinfukang] results in increased expression of RHBDF2 mRNA (PMID 27392435)
- [Cisplatin co-treated with jinfukang] results in increased expression of RHCG mRNA (PMID 27392435)
- [lonafarnib results in decreased activity of RHEB protein] which results in increased susceptibility to Cisplatin (PMID 20554106)
- RHEB protein results in decreased susceptibility to Cisplatin (PMID 20554106)
- [tipifarnib results in decreased activity of RHEB protein] which results in increased susceptibility to Cisplatin (PMID 20554106)
- [Cisplatin co-treated with jinfukang] results in increased expression of RHNO1 mRNA (PMID 27392435)
- [Cisplatin results in decreased susceptibility to Cisplatin] which results in increased expression of RHOA mRNA (PMID 30871063)
- Folic Acid affects the reaction [Cisplatin affects the expression of RHOC mRNA] (PMID 16898872)
- [Cisplatin co-treated with jinfukang] results in increased expression of RHOQ mRNA (PMID 27392435)
- [Cisplatin co-treated with jinfukang] results in increased expression of RHPN1 mRNA (PMID 27392435)
- [Cisplatin co-treated with jinfukang] results in decreased expression of RIF1 mRNA (PMID 27392435)
- [Cisplatin co-treated with jinfukang] results in increased expression of RILP mRNA (PMID 27392435)
- [Cisplatin co-treated with jinfukang] results in increased expression of RILPL2 mRNA (PMID 27392435)
- [Cisplatin co-treated with jinfukang] results in increased expression of RIMS3 mRNA (PMID 27392435)
- [Cisplatin co-treated with jinfukang] results in decreased expression of RIMS4 mRNA (PMID 27392435)
- [Cisplatin co-treated with jinfukang] results in increased expression of RIN1 mRNA (PMID 27392435)
- RING1 protein affects the susceptibility to Cisplatin (PMID 16217747)
- [Cisplatin co-treated with jinfukang] results in increased expression of RINL mRNA (PMID 27392435)
- [Cisplatin co-treated with jinfukang] results in increased expression of RITA1 mRNA (PMID 27392435)
- [Cisplatin co-treated with jinfukang] results in decreased expression of RLF mRNA (PMID 27392435)
- [Cisplatin co-treated with jinfukang] results in increased expression of RNASE4 mRNA (PMID 27392435)
- [Cisplatin co-treated with jinfukang] results in increased expression of RNASEL mRNA (PMID 27392435)
- [Cisplatin co-treated with jinfukang] results in increased expression of RNASET2 mRNA (PMID 27392435)
- RNASET2 protein affects the susceptibility to Cisplatin (PMID 16217747)
- [Cisplatin co-treated with jinfukang] results in decreased expression of RND1 mRNA (PMID 27392435)
- [Cisplatin co-treated with jinfukang] results in decreased expression of RNF111 mRNA (PMID 27392435)
- [Cisplatin co-treated with jinfukang] results in decreased expression of RNF121 mRNA (PMID 27392435)
- [Cisplatin co-treated with jinfukang] results in increased expression of RNF135 mRNA (PMID 27392435)
- [Cisplatin co-treated with jinfukang] results in decreased expression of RNF138 mRNA (PMID 27392435)
- [Cisplatin co-treated with jinfukang] results in decreased expression of RNF180 mRNA (PMID 27392435)
- [Cisplatin co-treated with jinfukang] results in increased expression of RNF207 mRNA (PMID 27392435)
- [Cisplatin co-treated with jinfukang] results in increased expression of RNF208 mRNA (PMID 27392435)
- [Cisplatin co-treated with jinfukang] results in increased expression of RNF215 mRNA (PMID 27392435)
- [Cisplatin co-treated with jinfukang] results in decreased expression of RNF217 mRNA (PMID 27392435)
- RNF34 protein results in decreased susceptibility to Cisplatin (PMID 16080519)
- [Cisplatin results in decreased susceptibility to Cisplatin] which results in increased expression of RNF8 mRNA (PMID 30871063)
- [Cisplatin co-treated with jinfukang] results in increased expression of RNFT2 mRNA (PMID 27392435)
- [Cisplatin co-treated with jinfukang] results in decreased expression of RNGTT mRNA (PMID 27392435)
- [Cisplatin co-treated with jinfukang] results in decreased expression of RNLS mRNA (PMID 27392435)
- [Cisplatin co-treated with jinfukang] results in increased expression of RNPEP mRNA (PMID 27392435)
- [Cisplatin results in decreased susceptibility to Cisplatin] which results in increased expression of ROCK1 mRNA (PMID 30871063)
- [Cisplatin co-treated with jinfukang] results in decreased expression of ROCK2 mRNA (PMID 27392435)
- [Cisplatin co-treated with jinfukang] results in increased expression of ROGDI mRNA (PMID 27392435)
- [Cisplatin co-treated with jinfukang] results in increased expression of ROM1 mRNA (PMID 27392435)
- [Cisplatin co-treated with jinfukang] results in decreased expression of ROS1 mRNA (PMID 27392435)
- [Cisplatin co-treated with jinfukang] results in decreased expression of RP9 mRNA (PMID 27392435)
- [Cisplatin co-treated with jinfukang] results in decreased expression of RP9P mRNA (PMID 27392435)
- [Cisplatin results in decreased susceptibility to Cisplatin] which results in increased expression of RPA1 mRNA (PMID 30871063)
- [Cisplatin results in decreased susceptibility to Cisplatin] which results in increased expression of RPA3 mRNA (PMID 30871063)
- [Cisplatin co-treated with jinfukang] results in decreased expression of RPF2 mRNA (PMID 27392435)
- [Cisplatin co-treated with jinfukang] results in increased expression of RPL12 mRNA (PMID 27392435)
- [Cisplatin co-treated with jinfukang] results in decreased expression of RPL13AP20 mRNA (PMID 27392435)
- [Cisplatin co-treated with jinfukang] results in increased expression of RPL13AP3 mRNA (PMID 27392435)
- [Cisplatin co-treated with jinfukang] results in decreased expression of RPL13AP6 mRNA (PMID 27392435)
- [Cisplatin co-treated with jinfukang] results in increased expression of RPL23A mRNA (PMID 27392435)
- [Cisplatin co-treated with jinfukang] results in increased expression of RPL3 mRNA (PMID 27392435)
- [Cisplatin co-treated with jinfukang] results in increased expression of RPL31 mRNA (PMID 27392435)
- RPL36 protein results in decreased susceptibility to Cisplatin (PMID 16394183)
- [Cisplatin co-treated with jinfukang] results in increased expression of RPL41 mRNA (PMID 27392435)
- RPL6 protein results in decreased susceptibility to Cisplatin (PMID 15846068)
- [Cisplatin co-treated with jinfukang] results in increased expression of RPS10P7 mRNA (PMID 27392435)
- RPS14 protein affects the susceptibility to Cisplatin (PMID 16217747)
- RPS18 protein affects the susceptibility to Cisplatin (PMID 16217747)
- [Cisplatin co-treated with jinfukang] results in increased expression of RPS2P32 mRNA (PMID 27392435)
- Cisplatin promotes the reaction [jinfukang results in increased expression of RPS3A mRNA] (PMID 27392435)
- jinfukang promotes the reaction [Cisplatin results in increased expression of RPS3A mRNA] (PMID 27392435)
- RPS4X protein results in increased susceptibility to Cisplatin (PMID 21466612)
- Folic Acid affects the reaction [Cisplatin affects the expression of RPS5 mRNA] (PMID 16898872)
- [Cisplatin co-treated with jinfukang] results in increased expression of RPS6KA1 mRNA (PMID 27392435)
- U 0126 inhibits the reaction [Cisplatin results in increased phosphorylation of RPS6KA1 protein] (PMID 21742020)
- [Cisplatin co-treated with jinfukang] results in decreased expression of RPS6KA2 mRNA (PMID 27392435)
- [cordycepin co-treated with Cisplatin] results in decreased phosphorylation of RPS6KB1 protein (PMID 33520990)
- [Cisplatin co-treated with jinfukang] results in increased expression of RPUSD3 mRNA (PMID 27392435)
- [Cisplatin co-treated with jinfukang] results in increased expression of RRAD mRNA (PMID 27392435)
- RRAGD protein results in increased susceptibility to Cisplatin (PMID 16734730)
- RRM2 mutant form promotes the reaction [TP53 mutant form results in increased susceptibility to Cisplatin] (PMID 21875941)
- [Cisplatin co-treated with 3-aminopyridine-2-carboxaldehyde thiosemicarbazone] results in increased expression of RRM2B protein (PMID 20954859)
- TP53 affects the reaction [Cisplatin results in increased expression of RRM2B protein] (PMID 21875941)
- [Cisplatin co-treated with jinfukang] results in decreased expression of RRN3 mRNA (PMID 27392435)
- [Cisplatin co-treated with jinfukang] results in increased expression of RSAD1 mRNA (PMID 27392435)
- [Cisplatin co-treated with jinfukang] results in decreased expression of RSPH6A mRNA (PMID 27392435)
- [Cisplatin co-treated with jinfukang] results in decreased expression of RSPH9 mRNA (PMID 27392435)
- [Cisplatin co-treated with jinfukang] results in decreased expression of RSPO3 mRNA (PMID 27392435)
- [Cisplatin co-treated with jinfukang] results in decreased expression of RSRC2 mRNA (PMID 27392435)
- [Piroxicam co-treated with Cisplatin] results in increased expression of RSU1 mRNA (PMID 21858171)
- [Cisplatin co-treated with jinfukang] results in increased expression of RTL5 mRNA (PMID 27392435)
- [Cisplatin co-treated with jinfukang] results in increased expression of RTL8B mRNA (PMID 27392435)
- [Cisplatin co-treated with jinfukang] results in increased expression of RTN4RL1 mRNA (PMID 27392435)
- [Cisplatin co-treated with jinfukang] results in decreased expression of RTN4RL2 mRNA (PMID 27392435)
- Cisplatin promotes the reaction [jinfukang results in decreased expression of RUNX1 mRNA] (PMID 27392435)
- jinfukang promotes the reaction [Cisplatin results in decreased expression of RUNX1 mRNA] (PMID 27392435)
- Cisplatin promotes the reaction [jinfukang results in decreased expression of RUNX2 mRNA] (PMID 27392435)
- jinfukang promotes the reaction [Cisplatin results in decreased expression of RUNX2 mRNA] (PMID 27392435)
- RUNX3 protein results in increased susceptibility to Cisplatin (PMID 15756676)
- [Cisplatin co-treated with jinfukang] results in increased expression of RWDD2B mRNA (PMID 27392435)
- [Cisplatin co-treated with jinfukang] results in decreased expression of RXFP4 mRNA (PMID 27392435)
- Cisplatin promotes the reaction [jinfukang results in increased expression of RXRA mRNA] (PMID 27392435)
- jinfukang promotes the reaction [Cisplatin results in increased expression of RXRA mRNA] (PMID 27392435)
- RXRB protein affects the susceptibility to Cisplatin (PMID 16217747)
- [Cisplatin co-treated with jinfukang] results in decreased expression of RYBP mRNA (PMID 27392435)
- arachidonyltrifluoromethane inhibits the reaction [S100A11 mutant form results in increased susceptibility to Cisplatin] (PMID 25940438)
- S100A11 mutant form results in increased susceptibility to Cisplatin (PMID 25940438)
- [Cisplatin co-treated with jinfukang] results in increased expression of S100P mRNA (PMID 27392435)
- S100P protein results in increased susceptibility to Cisplatin (PMID 20726978)
- [Cisplatin co-treated with jinfukang] results in increased expression of S1PR4 mRNA (PMID 27392435)
- [Cisplatin co-treated with jinfukang] results in increased expression of S1PR5 mRNA (PMID 27392435)
- [cordycepin co-treated with Cisplatin] results in decreased phosphorylation of S6K protein (PMID 33520990)
- [Cisplatin co-treated with jinfukang] results in increased expression of SAA1 mRNA (PMID 27392435)
- [Cisplatin co-treated with jinfukang] results in decreased expression of SACS mRNA (PMID 27392435)
- [Cisplatin co-treated with jinfukang] results in decreased expression of SAMD11 mRNA (PMID 27392435)
- [Cisplatin co-treated with jinfukang] results in increased expression of SAMD13 mRNA (PMID 27392435)
- [Cisplatin co-treated with jinfukang] results in decreased expression of SAMD14 mRNA (PMID 27392435)
- [Cisplatin co-treated with jinfukang] results in decreased expression of SAMD4A mRNA (PMID 27392435)
- [Cisplatin co-treated with jinfukang] results in decreased expression of SAMD9L mRNA (PMID 27392435)
- [Cisplatin co-treated with jinfukang] results in decreased expression of SAP30L-AS1 mRNA (PMID 27392435)
- [Cisplatin co-treated with jinfukang] results in decreased expression of SARNP mRNA (PMID 27392435)
- Cisplatin inhibits the reaction [Piroxicam results in decreased expression of SARS1 mRNA] (PMID 21858171)
- [Piroxicam co-treated with Cisplatin] results in increased expression of SAT1 mRNA (PMID 21858171)
- [Cisplatin co-treated with jinfukang] results in decreased expression of SATB2 mRNA (PMID 27392435)
- [Piroxicam co-treated with Cisplatin] results in increased expression of SAV1 mRNA (PMID 21858171)
- [Cisplatin co-treated with jinfukang] results in decreased expression of SBDS mRNA (PMID 27392435)
- [Cisplatin co-treated with jinfukang] results in increased expression of SBK1 mRNA (PMID 27392435)
- [Cisplatin co-treated with jinfukang] results in decreased expression of SBSN mRNA (PMID 27392435)
- [Cisplatin co-treated with jinfukang] results in decreased expression of SCAF4 mRNA (PMID 27392435)
- [Cisplatin co-treated with jinfukang] results in increased expression of SCAMP5 mRNA (PMID 27392435)
- [Cisplatin co-treated with jinfukang] results in decreased expression of SCAPER mRNA (PMID 27392435)
- [Cisplatin co-treated with jinfukang] results in increased expression of SCARB1 mRNA (PMID 27392435)
- [Cisplatin co-treated with jinfukang] results in increased expression of SCARF1 mRNA (PMID 27392435)
- [Cisplatin co-treated with jinfukang] results in increased expression of SCARNA10 mRNA (PMID 27392435)
- [Cisplatin co-treated with jinfukang] results in increased expression of SCARNA2 mRNA (PMID 27392435)
- [Cisplatin co-treated with jinfukang] results in decreased expression of SCARNA6 mRNA (PMID 27392435)
- [Cisplatin co-treated with jinfukang] results in increased expression of SCD mRNA (PMID 27392435)
- [Cisplatin co-treated with jinfukang] results in increased expression of SCD5 mRNA (PMID 27392435)
- [Cisplatin co-treated with jinfukang] results in decreased expression of SCFD2 mRNA (PMID 27392435)
- Cisplatin promotes the reaction [jinfukang results in decreased expression of SCG2 mRNA] (PMID 27392435)
- jinfukang promotes the reaction [Cisplatin results in decreased expression of SCG2 mRNA] (PMID 27392435)
- [Cisplatin co-treated with jinfukang] results in decreased expression of SCG5 mRNA (PMID 27392435)
- [Cisplatin co-treated with jinfukang] results in decreased expression of SCLT1 mRNA (PMID 27392435)
- [Cisplatin co-treated with jinfukang] results in increased expression of SCN2A mRNA (PMID 27392435)
- [Cisplatin co-treated with Panobinostat] affects the expression of SCN2B mRNA (PMID 21791302)
- [Cisplatin co-treated with jinfukang] results in increased expression of SCN3B mRNA (PMID 27392435)
- [Cisplatin co-treated with jinfukang] results in decreased expression of SCN9A mRNA (PMID 27392435)
- [Cisplatin co-treated with jinfukang] results in increased expression of SCNN1A mRNA (PMID 27392435)
- [Cisplatin co-treated with jinfukang] results in increased expression of SCPEP1 mRNA (PMID 27392435)
- SCRN1 protein affects the susceptibility to Cisplatin (PMID 16217747)
- [Cisplatin co-treated with jinfukang] results in increased expression of SCRN2 mRNA (PMID 27392435)
- [Cisplatin co-treated with jinfukang] results in decreased expression of SCT mRNA (PMID 27392435)
- [Cisplatin co-treated with jinfukang] results in decreased expression of SCYL2 mRNA (PMID 27392435)
- [Cisplatin co-treated with jinfukang] results in increased expression of SDC1 mRNA (PMID 27392435)
- SDC2 protein affects the susceptibility to Cisplatin (PMID 16217747)
- [Cisplatin co-treated with jinfukang] results in increased expression of SDC3 mRNA (PMID 27392435)
- [Cisplatin co-treated with jinfukang] results in decreased expression of SDE2 mRNA (PMID 27392435)
- [Cisplatin co-treated with jinfukang] results in increased expression of SDHAF3 mRNA (PMID 27392435)
- [Cisplatin co-treated with jinfukang] results in increased expression of SDHAF4 mRNA (PMID 27392435)
- [Cisplatin co-treated with jinfukang] results in increased expression of SDHAP2 mRNA (PMID 27392435)
- [Cisplatin co-treated with jinfukang] results in decreased expression of SDK1 mRNA (PMID 27392435)
- [Cisplatin co-treated with jinfukang] results in decreased expression of SEBOX mRNA (PMID 27392435)
- [Cisplatin co-treated with jinfukang] results in increased expression of SEC14L4 mRNA (PMID 27392435)
- [Cisplatin co-treated with jinfukang] results in increased expression of SEC16B mRNA (PMID 27392435)
- [Cisplatin co-treated with jinfukang] results in decreased expression of SEC24A mRNA (PMID 27392435)
- [Piroxicam co-treated with Cisplatin] results in increased expression of SEC31A mRNA (PMID 21858171)
- [Cisplatin co-treated with jinfukang] results in increased expression of SEC31B mRNA (PMID 27392435)
- [Cisplatin co-treated with jinfukang] results in increased expression of SEL1L3 mRNA (PMID 27392435)
- [Cisplatin co-treated with jinfukang] results in decreased expression of SELPLG mRNA (PMID 27392435)
- [Cisplatin co-treated with jinfukang] results in increased expression of SEMA3B mRNA (PMID 27392435)
- [Cisplatin co-treated with jinfukang] results in decreased expression of SEMA3C mRNA (PMID 27392435)
- [Cisplatin co-treated with jinfukang] results in decreased expression of SEMA3E mRNA (PMID 27392435)
- [Cisplatin co-treated with jinfukang] results in increased expression of SEMA3F mRNA (PMID 27392435)
- [Cisplatin co-treated with jinfukang] results in increased expression of SEMA4G mRNA (PMID 27392435)
- [Cisplatin co-treated with jinfukang] results in decreased expression of SEMA7A mRNA (PMID 27392435)
- [Cisplatin co-treated with jinfukang] results in decreased expression of SENP3-EIF4A1 mRNA (PMID 27392435)
- [Cisplatin co-treated with jinfukang] results in decreased expression of SENP7 mRNA (PMID 27392435)
- [Piroxicam co-treated with Cisplatin] results in increased expression of SEPHS1 mRNA (PMID 21858171)
- [Cisplatin co-treated with jinfukang] results in increased expression of SEPHS2 mRNA (PMID 27392435)
- [Cisplatin co-treated with jinfukang] results in increased expression of SEPT5-GP1BB mRNA (PMID 27392435)
- [Cisplatin co-treated with jinfukang] results in decreased expression of SEPTIN14P20 mRNA (PMID 27392435)
- [Cisplatin co-treated with jinfukang] results in increased expression of SEPTIN3 mRNA (PMID 27392435)
- [Cisplatin co-treated with jinfukang] results in increased expression of SEPTIN4 mRNA (PMID 27392435)
- [Cisplatin co-treated with jinfukang] results in increased expression of SEPTIN5 mRNA (PMID 27392435)
- [Cisplatin co-treated with jinfukang] results in increased expression of SERF2-C15ORF63 mRNA (PMID 27392435)
- [Cisplatin co-treated with jinfukang] results in increased expression of SERINC2 mRNA (PMID 27392435)
- [Cisplatin co-treated with jinfukang] results in increased expression of SERINC5 mRNA (PMID 27392435)
- [Cisplatin co-treated with jinfukang] results in decreased expression of SERPINB8 mRNA (PMID 27392435)
- [Cisplatin co-treated with jinfukang] results in decreased expression of SERPINE1 mRNA (PMID 27392435)
- SERPINE2 protein affects the susceptibility to Cisplatin (PMID 16217747)
- [Cisplatin co-treated with jinfukang] results in decreased expression of SERPINE3 mRNA (PMID 27392435)
- [Cisplatin co-treated with jinfukang] results in increased expression of SERPINF1 mRNA (PMID 27392435)
- [Piroxicam co-treated with Cisplatin] results in increased expression of SERTAD2 mRNA (PMID 21858171)
- Cisplatin promotes the reaction [jinfukang results in decreased expression of SERTAD3 mRNA] (PMID 27392435)
- jinfukang promotes the reaction [Cisplatin results in decreased expression of SERTAD3 mRNA] (PMID 27392435)
- [Cisplatin co-treated with jinfukang] results in decreased expression of SERTAD4 mRNA (PMID 27392435)
- [Cisplatin co-treated with jinfukang] results in decreased expression of SERTAD4-AS1 mRNA (PMID 27392435)
- [Cisplatin co-treated with jinfukang] results in increased expression of SESN1 mRNA (PMID 27392435)
- [Piroxicam co-treated with Cisplatin] results in decreased expression of SESN1 mRNA (PMID 21858171)
- SET mutant form results in increased susceptibility to Cisplatin (PMID 24555657)
- [Cisplatin co-treated with jinfukang] results in decreased expression of SETBP1 mRNA (PMID 27392435)
- Cisplatin promotes the reaction [jinfukang results in decreased expression of SF1 mRNA] (PMID 27392435)
- jinfukang promotes the reaction [Cisplatin results in decreased expression of SF1 mRNA] (PMID 27392435)
- [Cisplatin co-treated with jinfukang] results in decreased expression of SFMBT1 mRNA (PMID 27392435)
- Cisplatin promotes the reaction [jinfukang results in increased expression of SFN mRNA] (PMID 27392435)
- jinfukang promotes the reaction [Cisplatin results in increased expression of SFN mRNA] (PMID 27392435)
- SFN protein affects the susceptibility to Cisplatin (PMID 26894857)
- SFN protein affects the susceptibility to [Fluorouracil co-treated with Cisplatin] (PMID 15999354)
- [Cisplatin co-treated with jinfukang] results in increased expression of SFRP4 mRNA (PMID 27392435)
- [Cisplatin co-treated with jinfukang] results in increased expression of SFXN2 mRNA (PMID 27392435)
- [Cisplatin co-treated with jinfukang] results in increased expression of SFXN5 mRNA (PMID 27392435)
- [Cisplatin co-treated with jinfukang] results in decreased expression of SGCD mRNA (PMID 27392435)
- [Cisplatin co-treated with jinfukang] results in decreased expression of SGK1 mRNA (PMID 27392435)
- [Cisplatin co-treated with jinfukang] results in increased expression of SGK2 mRNA (PMID 27392435)
- [Cisplatin co-treated with jinfukang] results in decreased expression of SGMS2 mRNA (PMID 27392435)
- [Cisplatin co-treated with jinfukang] results in decreased expression of SGPP2 mRNA (PMID 27392435)
- [Cisplatin co-treated with jinfukang] results in increased expression of SGSH mRNA (PMID 27392435)
- [Cisplatin co-treated with jinfukang] results in increased expression of SGSM2 mRNA (PMID 27392435)
- [Cisplatin co-treated with jinfukang] results in increased expression of SGSM3 mRNA (PMID 27392435)
- SH2B3 protein affects the susceptibility to Cisplatin (PMID 16217747)
- [Cisplatin co-treated with jinfukang] results in increased expression of SH2D2A mRNA (PMID 27392435)
- [Cisplatin co-treated with Paclitaxel] results in increased expression of SH2D2A mRNA (PMID 20705681)
- SH3BGRL3 protein affects the susceptibility to Cisplatin (PMID 16217747)
- [Cisplatin co-treated with jinfukang] results in increased expression of SH3BP2 mRNA (PMID 27392435)
- [Cisplatin co-treated with jinfukang] results in increased expression of SH3GLB2 mRNA (PMID 27392435)
- [Cisplatin co-treated with jinfukang] results in decreased expression of SH3RF1 mRNA (PMID 27392435)
- [Cisplatin co-treated with jinfukang] results in decreased expression of SHANK2 mRNA (PMID 27392435)
